Kinetic measurements of one enzymatic reaction
Bos taurus: prostaglandin-F synthase (EC 1.1.1.188), AKR1C3 (P52897). Source: Purification and characterization of prostaglandin F synthase from bovine liver (PMID 1605628).
  forward direction; tissue liver; concentration(NADPH) 0.0005 M, Vmax 3.067e-06 mol s^-1 g^-1, concentration(Daunorubicin) 0 to 0.00025 M
Homo sapiens: carbonyl reductase (NADPH) (EC 1.1.1.184), CBR1 (P16152). Source: Identification of the reactive cysteine residue (Cys227) in human carbonyl reductase (PMID 10091578).
  forward direction; tissue placenta; rate law Michaelis-Menten; recombinant; pH 7, 25 °C; kcat 1.6 s^-1, Km(Daunorubicin) 0.00016 M, concentration(NADPH) 5e-05 M, concentration(Daunorubicin) 0 to 0.001 M
  forward direction; tissue placenta
Homo sapiens: carbonyl reductase (NADPH) (EC 1.1.1.184), CBR1 (P16152). Source: Expression, crystallization and preliminary crystallographic analysis of human carbonyl reductase (PMID 7990149).
  forward direction; tissue placenta; rate law Michaelis-Menten; recombinant; pH 7; Km(Daunorubicin) 0.0003 M, concentration(NADPH) 5e-05 M, kcat 3 s^-1
Homo sapiens: carbonyl reductase (NADPH) (EC 1.1.1.184), CBR1 (P16152). Source: Properties and tissue distribution of mouse monomeric carbonyl reductase (PMID 9743262).
  forward direction; tissue liver; rate law Michaelis-Menten; recombinant; pH 7, 25 °C; concentration(NADPH) 7.5e-05 M, Km(Daunorubicin) 0.00015 M, Vmax 3.5e-05 mol s^-1 g^-1
Mus musculus: carbonyl reductase (NADPH) (EC 1.1.1.184), Cbr1 (P48758). Source: Properties and tissue distribution of mouse monomeric carbonyl reductase (PMID 9743262).
  forward direction; tissue cerebellum; rate law Michaelis-Menten; recombinant; pH 7, 25 °C; concentration(NADPH) 7.5e-05 M, Km(Daunorubicin) 0.00026 M, Vmax 1.333e-05 mol s^-1 g^-1

Reaction: H+ + NADPH + Daunorubicin <-> Unknown + NADP+ (SABIO-RK)